Automatic matches of the figure's words to Homo sapiens gene names (unchecked): ARF4, MEF2C, SLA, SNX3, EIF4A1, E2F2, DYNLRB1, TOP1, DUT, ZNF207, VCP, HMGB2, RPS27L, IKZF3, AN, SP100, ADAR, MRPL57, ZNFX1, PSMB3, ADA, PAK2, GPX4, PTBP1, CASP3, SP140, LPXN, HNRNPU, CREB1, TPM4, TF, AKNA, NFATC2, ZNF683, MAX

Caption: The unique GRNs of DETFs from the patients with severe COVID-19. A. GRNs related to response to a decreased oxygen level (GO:0036293); DNA damage response (GO:0030330); negative regulation of the mitotic cell cycle (GO:0045930); and the intrinsic apoptotic signaling pathway (GO:0097193). B. GRNs related to the microtubule organizing center (GO:0005851). The edges are shown if their absolute Pearson correlation coefficients are larger than 0.4. DETFs: differentially expressed transcription factors.
Paper: DeepDRIM: a deep neural network to reconstruct cell-type-specific gene regulatory network using single-cell RNA-seq data. Jiaxing Chen, et al. Brief Bioinform. 2021 Aug 23 :bbab325. PMC8499812, F6
Pathway figure: DeepDRIM: a deep neural network to reconstruct cell-type-specific gene regulatory network using single-cell RNA-seq data
